MNXR170654: reaction in the MetaNetX namespace

Reaction: (9Z)-octadecenoyl-CoA (MNXM1364155) + sn-glycerol 3-phosphocholine (MNXM1369256) = (9Z-octadecenoyl)-sn-glycero-3-phosphocholine (MNXM145537) + CoA (MNXM727276)
Not balanced or not checked.
Compounds:
- (9Z)-octadecenoyl-CoA (MNXM1364155; chebi:57387), C39H64N7O17P3S, charge -4, SMILES CCCCCCCC/C=C\CCCCCCCC(=O)SCCNC(=O)CCNC(=O)[C@H](O)C(C)(C)COP(=O)([O-])OP(=O)([O-])OC[C@H]1O[C@@H](N2C=NC3=C2N=CN=C3N)[C@H](O)[C@@H]1OP(=O)([O-])[O-]
- sn-glycerol 3-phosphocholine (MNXM1369256; chebi:16870), C8H20NO6P, charge 0, SMILES C[N+](C)(C)CCOP(=O)([O-])OC[C@H](O)CO
- (9Z-octadecenoyl)-sn-glycero-3-phosphocholine (MNXM145537; chebi:76083), C8H18NO6P*2, charge 0, SMILES [*]OC[C@H](COP(=O)([O-])OCC[N+](C)(C)C)O[*]
- CoA (MNXM727276; chebi:57287), C21H32N7O16P3S, charge -4, SMILES CC(C)(COP(=O)([O-])OP(=O)([O-])OC[C@H]1O[C@@H](N2C=NC3=C2N=CN=C3N)[C@H](O)[C@@H]1OP(=O)([O-])[O-])[C@@H](O)C(=O)NCCC(=O)NCCS

The same reaction in each source database:
- Rhea 56168: sn-glycerol 3-phosphocholine + (9Z)-octadecenoyl-CoA = (9Z-octadecenoyl)-sn-glycero-3-phosphocholine + CoA
